Ankrah2021 - Genome scale metabolic model of Drosophila gut microbe Lactobacillus plantarum (BioModels MODEL2002040006): genome-scale metabolic model of Lactiplantibacillus plantarum
An important goal for many nutrition-based microbiome studies is to identify the metabolic function of microbes in complex microbial communities and its impact on host physiology. This research can be confounded by poorly-understood effects of community composition and host diet on the metabolic traits of individual taxa. Here, we investigated these multi-way interactions by constructing and analyzing metabolic models comprising every combination of five bacterial members of the Drosophila gut microbiome (from single taxa to the five-member community of Acetobacter and Lactobacillus species) under three nutrient regimes. We show that the metabolic function of Drosophila gut bacteria is dynamic, influenced by community composition and responsive to dietary modulation. Furthermore, we show that ecological interactions such as competition and mutualism identified from the growth patterns of gut bacteria are underlain by a diversity of metabolic interactions, and show that the bacteria tend to compete for amino acids and B vitamins more frequently than for carbon sources. Our results reveal that in addition to fermentation products such as acetate, intermediates of the tricarboxylic acid (TCA) cycle including 2-oxoglutarate and succinate are produced at high flux and cross-fed between bacterial taxa suggesting important roles for TCA cycle intermediates in modulating Drosophila gut microbe interactions and the potential to influence host traits. These metabolic models provide spe

The model has 906 reactions, 770 metabolites and 864 genes. Metabolites by compartment: cytoplasm 620, extracellular 150.

Subsystems (reactions, genes):
- Transport: 167, 144
- Exchange: 150, 0
- Unassigned: 37, 63
- Purine metabolism: 32, 21
- Fatty Acid Biosynthesis Initiation: 25, 15
- tRNA Charging: 18, 23
- Pentose phosphate pathway: 17, 20
- Pyruvate metabolism: 17, 32
- Pyrimidine metabolism: 15, 18
- Glycolysis/gluconeogenesis: 13, 33
- Glycerophospholipid metabolism: 13, 13
- Lysine biosynthesis: 12, 16
- Vitamin B9 (folate) biosynthesis: 12, 12
- Pentose and glucuronate interconversions: 12, 16
- Arginine biosynthesis: 11, 17
- Terpenoid backbone biosynthesis: 11, 14
- Vitamin B1 (thiamine) biosynthesis: 10, 9
- Starch and sucrose metabolism: 10, 22
- Histidine biosynthesis: 9, 11
- Methionine biosynthesis: 9, 9
- Vitamin B3 (niacin) biosynthesis: 9, 10
- Peptidoglycan Biosynthesis: 9, 10
- Tyrosine metabolism: 8, 3
- Vitamin B2 (riboflaavin) biosynthesis: 8, 11
- Cofactor and Prosthetic Group Biosynthesis: 8, 8
- Fructose and mannose metabolism: 8, 15
- Galactose metabolism: 8, 13
- Fatty acid biosynthesis: 8, 2
- Chorismate biosynthesis: 7, 11
- Tryptophan biosynthesis: 7, 7
- Oxidative Phosphorylation: 7, 26
- Pyrimidine metabolism (deoxyribonucleotide de novo biosynthesis): 7, 9
- Purine metabolism (5-Aminoimidazole Ribonucleotide biosynthesis): 7, 13
- Purine metabolism (Guanosine nucleotide biosynthesis): 7, 9
- Citric acid cycle: 6, 16
- Aminosugar and nucleotide sugar metabolism: 6, 8
- Glutamate metabolism: 5, 5
- Methionine metabolism: 5, 8
- One carbon pool by folate: 5, 4
- Pyrimidine metabolism (UMP biosynthesis): 5, 6
- Glycerolipid metabolism: 5, 5
- Serine biosynthesis: 4, 7
- Coenzyme A biosynthesis: 4, 4
- Vitamin B6 (pyridoxine) biosynthesis: 4, 3
- Glycolysis/Gluconeogenesis: 4, 9
- Propanoate metabolism: 4, 6
- Pyrimidine metabolism (UTP and CTP de novo biosynthesis): 4, 4
- Pyrimidine metabolism (deoxyribonucleotide phosphorylation): 4, 6
- Purine metabolism (IMP biosynthesis): 4, 3
- Purine metabolism (Adenosine ribonucleotide biosynthesis): 4, 4
- UDP-N-Acetyl-D-Glucosamine Biosynthesis I: 4, 5
- Fatty acid metabolism: 4, 3
- Threonine biosynthesis: 3, 4
- Phenylalanine biosynthesis: 3, 2
- Isoleucine biosynthesis: 3, 3
- Cysteine biosynthesis: 3, 4
- Proline biosynthesis: 3, 2
- Alanine metabolism: 3, 3
- Histidine metabolism: 3, 2
- Phenylalanine metabolism: 3, 2
- Nitrogen metabolism: 3, 2
- Vitamin B2 (riboflaavin) metabolism: 3, 5
- Vitamin B5 (pantothenate) biosynthesis: 3, 4
- Glutathione metabolism: 3, 7
- Glyoxylate and dicarboxylate metabolism: 3, 6
- Butanoate metabolism: 3, 2
- Amino sugar and nucleotide sugar metabolism: 3, 3
- Peptidoglycan biosynthesis: 3, 6
- biomass component: 3, 110
- Valine biosynthesis: 2, 2
- Aspartate biosynthesis: 2, 2
- Asparagine biosynthesis: 2, 3
- Sulfate assimilation: 2, 2
- Tyrosine biosynthesis: 2, 8
- D-Alanine metabolism: 2, 5
- Aspartate metabolism: 2, 2
- Cysteine and methionine metabolism: 2, 3
- Serine metabolism: 2, 3
- Ubiquinone and other terpenoid-quinone biosynthesis: 2, 2
- Glutathione biosynthesis: 2, 2
- Heme Biosynthesis: 2, 2
- GDP-Mannose Biosynthesis: 2, 2
- Benzoate degradation: 2, 2
- Phosphonate and phosphinate metabolism: 2, 2
- Inositol phosphate metabolism: 2, 2
- Pyrimidine metabolism (CMP phosphorylation): 2, 2
- Purine metabolism (Adenosine deoxyribonucleotides de novo biosynthesis): 2, 4
- Polyisoprenoid Biosynthesis: 2, 4
- Cell wall biosynthesis: 2, 2
- Leucine biosynthesis: 1, 1
- Glutamine biosynthesis: 1, 1
- Glycine biosynthesis: 1, 1
- Arginine metabolism: 1, 1
- Glutamate Metabolism: 1, 1
- Proline metabolism: 1, 1
- Threonine metabolism: 1, 1
- Tryptophan metabolism: 1, 2
- Valine, leucine and isoleucine degradation: 1, 1
- Vitamin B1 (thiamine) metabolism: 1, 1
- Pantothenate and CoA biosynthesis: 1, 3
- Vitamin B6 (pyridoxine) metabolism: 1, 1
- Vitamin B9 (folate) metabolism: 1, 1
- Ubiquinol-8 biosynthesis: 1, 1
- Porphyrin and chlorophyll metabolism: 1, 2
- Anaplerotic Reactions: 1, 1
- Glycogen Degradation: 1, 2
- ROS detoxification: 1, 1
- Lipopolysaccharide biosynthesis: 1, 1
- Purine metabolsm: 1, 2
- Cell Envelope Biosynthesis: 1, 1
- Glycerophospholipid Metabolism: 1, 2
- Biosynthesis of siderophore group nonribosomal peptides: 1, 1
- Inorganic Ion  Metabolism: 1, 3
- Reactions with no subsystem: 1, 0
- biomass equation: 1, 0

Biomass reaction LP_biomass: 0.1294 capsular polysaccharide linkage unit, LPL specific + 0.000617 DNA, LPL specific + 0.00013 lipoteichoic acid (n=25, LPL specific) + 1e-05 moldybdopterin guanine dinucleotide + 0.1462 peptidoglycan + 0.00243 L. plantarum-specific protein composition for biomass version 6.0 + 0.002784 RNA, LPL specific + 0.01378 ribitol teichoic acid (n=25) with glucose substitutions + 27.2 ATP + 1e-05 Biotin + 1.8e-05 Cardiolipin (LPL specific) + 0.0002 Coenzyme A + 27.2 H2O + 0.000164 1-lysyl-phosphatidyl glycerol (LPL specific) + 0.0002 Nicotinamide adenine dinucleotide + 0.000625 Phospatidylglycerol (LPL specific) + 1e-06 Pyridoxal 5-phosphate + 1e-05 5,6,7,8-Tetrahydrofolate + 1e-05 Thiamine diphosphate + 0.0002 Undecaprenyl diphosphate => 27.2 ADP + 27.2 H+ + 27.2 Phosphate